Possible Homo sapiens genes, matched automatically to the figure's text: MAPK11, AKT2, MAPK8, AKT1, MAPK10, PROK1, PIK3R3, MAPK3, PIK3CG, MAPK9, EGFR, MAPK12, VEGFC, VEGFB, MAPK14, MAPK1, PLCG1, MAPK13, AKT3, PIK3R4, PIK3CB, VEGFA, PIK3R5, PIK3CD, PLCG2, PGF, PIK3CA, PIK3R6, VEGFD

Caption: Simplified diagram of EGFR/ErbB1 signaling pathways in MSC physiology. EGFR/ErbB1 ligands activate PLCγ pathway, p42/44 MAPK pathway, and PI3K/Akt pathways in MSCs []. PLCγ pathway plays a pivotal role in motogenic activity, whereas p42/44 MAPK pathway plays a key role in mitogenic activity and paracrine activities of certain factors such as VEGF [, , , ]. Sustained and strong activation of p42/44 MAPK pathway exerts cytoprotective and pro-osteogenic effects [, ], whereas PI3K/Akt pathway might exert anti-osteogenic effects [].
Paper: Epidermal Growth Factor (EGF) Treatment on Multipotential Stromal Cells (MSCs). Possible Enhancement of Therapeutic Potential of MSC. Kenichi Tamama, et al. J Biomed Biotechnol. 2010;2010:795385. PMC2825653, F5
Pathway figure: Simplified diagram of EGFR/ErbB1 signaling pathways in MSC physiology
